Organism: Homo sapiens

Complexes listed under this subunit:
[this subunit] x2 [PDB; PDB:7eof, PDB:7eoe, PDB:8woh]

Subunit: CCDC25